Organism: Lactococcus lactis subsp. lactis (strain IL1403) (Streptococcus lactis)

Sub-pathway: D-fructose 6-phosphate from N-acetylneuraminate
Step 3 of 5: N-acetylmannosamine-6-phosphate 2-epimerase, gene nanE (LL1175), UniProt Q9CGC2, EC 5.1.3.9
  an N-acyl-D-mannosamine 6-phosphate => an N-acyl-D-glucosamine 6-phosphate [RHEA:23932]
  aldehydo-N-acetyl-D-mannosamine 6-phosphate => N-acetyl-D-glucosamine 6-phosphate [RHEA:25257]
  Evidence for the pathway: by sequence model
Step 5 of 5: Glucosamine-6-phosphate deaminase, gene nagB (LL1573), UniProt Q9CFA8, EC 3.5.99.6
  alpha-D-glucosamine 6-phosphate + H2O = beta-D-fructose 6-phosphate + NH4(+) [RHEA:12172]
  Evidence for the pathway: by sequence model

Pathway: N-acetylneuraminate degradation (amino-sugar metabolism) in Lactococcus lactis subsp. lactis (strain IL1403) (Streptococcus lactis).
